Spermine degradation in Bacillus subtilis subsp. natto (strain BEST195)

Class: Amine and polyamine degradation

Member: Probable spermine N(1)-acetyltransferase, gene bltD, UniProt D4FZ53, EC 2.3.1.57
  an alkane-alpha,omega-diamine + acetyl-CoA = an N-acetylalkane-alpha,omega-diamine + CoA + H(+) [RHEA:11116] PMID:29142164
  spermine + acetyl-CoA = N(1)-acetylspermine + CoA + H(+) [RHEA:33099] PMID:29142164
  Evidence for the pathway: curator inference (PMID:29142164)
